Text mining of the figure suggests these Homo sapiens genes: STAT3, GRB2, SRC, EGFR, CDC42, RAC1, MDM2, PTEN, MTOR, GSK3B, BAD

Caption: HER2: human epidermal growth factor receptor 2; HER3: human epidermal growth factor receptor 3; HER4: human epidermal growth factor receptor 4; EGFR: epidermal growth factor receptor; AMP: adenosine monophosphate; ATP: adenosine triphosphate; Grb2: growth factor receptor-bound protein 2; IRS: insulin receptor substrate; PI3K: phosphoinositide 3-kinase; PIP2: phosphatidylinositol 4,5-bisphosphate; PIP3: phosphatidylinositol (3,4,5)-trisphosphate; PTEN: phosphatase and tensin homolog; PKA: protein kinase A; PKC: protein kinase C; ERK: extracellular signal-regulated kinase; FKHR: forkhead; GDP: guanosine diphosphate; GSK3: glycogen synthase kinase 3; MAPK: mitogen-activated protein kinase; NF-κB: nuclear factor-κB; PKC: protein kinase C; STAT: signal transducer and activator of transcription; mTOR: mammalian target of rapamycin; LKB1: liver kinase B1; AMPK: AMP-activated protein kinase; MDM2: mouse double minute 2; Cdc42: cell division control protein 42; Rac1: Ras-related C3 botulinum toxin substrate 1; SGK: serum- and glucocorticoid-inducible kinase.Used with permission from [].
Paper: A Mosaic PIK3CA Mutation in a Moroccan Female: Exploring the Diagnostic Challenges of PIK3CA-Related Overgrowth Spectrum. Mohamed Ahakoud, et al. Cureus. 2023 Apr;15(4):e36996. PMC10150574, F3
Pathway figure: Signaling through the phosphatidylinositol 3-kinase (PI3K)/AKT pathway
